Organosilicone (an/aerobic) degradation pathway (EAWAG Biocatalysis/Biodegradation Database)

This pathway was completed by Jingfeng Feng, University of Minnesota.
This Organosilicone pathway focuses on degradation of Octamethylcyclotetrasiloxane and Dimethylsilanediol (DMSD). DMSD is the main degradation product of polydimethylsiloxane (PDMS) which can be found in a wide variety of industrial and consumer products. Octamethylcyclotetrasiloxane is low-molecular-weight siloxane tetramer (D4) of DMSD. Grumping et al. (1999) state that Octamethylcyclotetrasiloxane can be biodegraded to DMSD under anaerobic conditions in composted sewage sludge. DMSD is the monomer unit of PDMS. Biodegradation of DMSD in soil was demonstrated by Sabourin et al. (1996). There the fungus F. oxysporum Schlechtendahl and the bacteria in the Arthrobacter genus were reported to biodegrade DMSD under aerobic conditions.
Organisms known to start this pathway: Arthrobacter sp.; Fusarium oxysporum.

Reactions in order from the starting compound:
1. Octamethylcyclotetrasiloxane (C[Si]1(C)O[Si](C)(C)O[Si](C)(C)O[Si](C)(C)O1) + 4H2O => Dimethylsilanediol (C[Si](C)(O)O); catalysed by no enzyme named; reference: Grumping R, Michalke K, Hirner AV, Hensel R. Appl Environ Microbiol (1999) 65(5): 2276-8.
2. Dimethylsilanediol (C[Si](C)(O)O) + O2 + 2H+ + 2e- => Hydroxymethylmethylsilanediol (C[Si](O)(O)CO) + H2O; catalysed by DMSD hydroxylase (EC 1.14.-.-); reference: Sabourin CL, Carpenter JC, Leib TK, Spivack JL. Appl Environ Microbiol (1996) 62(12): 4352-60.
3. Hydroxymethylmethylsilanediol (C[Si](O)(O)CO) => Formylmethylsilanediol (C[Si](O)(O)C=O) + 2H+ + 2e-; catalysed by hydroxymethylmethylsilanediol oxidase (EC 1.1.-.-); reference: Sabourin CL, Carpenter JC, Leib TK, Spivack JL. Appl Environ Microbiol (1996) 62(12): 4352-60.
4. Formylmethylsilanediol (C[Si](O)(O)C=O) + H2O => Methylsilanetriol (C[Si](O)(O)O) + Formaldehyde (C=O); catalysed by no enzyme named; reference: Sabourin CL, Carpenter JC, Leib TK, Spivack JL. Appl Environ Microbiol (1996) 62(12): 4352-60.
5. Methylsilanetriol (C[Si](O)(O)O) + O2 + 2H+ + 2e- => Hydroxymethylsilanetriol (OC[Si](O)(O)O) + H2O; catalysed by methylsilanetriol hydroxylase (EC 1.14.-.-); reference: Sabourin CL, Carpenter JC, Leib TK, Spivack JL. Appl Environ Microbiol (1996) 62(12): 4352-60.
6. Hydroxymethylsilanetriol (OC[Si](O)(O)O) => Formylsilanetriol (O[Si](O)(O)C=O) + 2H+ + 2e-; catalysed by hydroxymethylsilanetriol oxidase (EC 1.1.-.-); reference: Sabourin CL, Carpenter JC, Leib TK, Spivack JL. Appl Environ Microbiol (1996) 62(12): 4352-60.
7. Formylsilanetriol (O[Si](O)(O)C=O) + H2O => Silicic acid (O[Si](O)(O)O) + Formaldehyde (C=O); catalysed by no enzyme named; reference: Sabourin CL, Carpenter JC, Leib TK, Spivack JL. Appl Environ Microbiol (1996) 62(12): 4352-60.

Text map:
              Octamethylcyclo-
               tetrasiloxane
            Anaerobic consortium
                     |
                     |
                     v A
                     |
                     |
                     v
             Dimethylsilanediol
                  (DMSD)
      Fusarium oxysporum Schlechtendahl
              Arthrobacter sp.
                     |
                     | DMSD hydroxylase
                     |
                     v
           Hydroxymethylmethyl-
                silanediol
                     |
                     |
                     | hydroxymethylmethyl-
                     | silanediol oxidase
                     |
                     v
           Formylmethylsilanediol
                     |
                     | B
                     |
                     v                                         to the
             Methylsilanetriol   +  Formaldehyde ---> C1 Metabolic Cycle Pathway
                     |
                     | methylsilanetriol
                     | hydroxylase
                     |
                     v
               Hydroxymethyl-
                silanetriol
                     |
                     | hydroxymethyl-
                     | silanetriol oxidase
                     |
                     v
             Formylsilanetriol
                     |
                     | C
                     |
                     v                                        to the
               Silicic acid    +   Formaldehyde ---> C1 Metabolic Cycle Pathway